# Thrombin Alfa Action Pathway (PW128498)

Organism: Homo sapiens
Category: Drug Action

## Description
Thrombin alfa also known under the brand name Recothrom, is a platelet-activating factor to treat minor bleeding. It is administered topically, it is a recombinant thrombin identical to that of the endogenous human thrombin. Thrombin alfa is a human serine protease that cleaves fibrinogen to fibrin which leads to clot formation. Once thrombin alfa has performed its function it is rapidly inactivated by circulating endogenous plasma inhibitors.

## Proteins
Coagulation factor VII (F7, P08709); Tissue factor (F3, P13726); Coagulation factor IX (F9, P00740); Prothrombin (F2, P00734); Coagulation factor VIII (F8, P00451); Coagulation factor V (F5, P12259); Coagulation factor X (F10, P00742); Plasminogen (PLG, P00747)

## Compounds and other labels in the diagram
Calcium

## References
PMID 17635715, PMID 14499592, PMID 31955627